hydroxylamine:ferricytochrome-c oxidoreductase
KEGG reaction R10164

[Equation]
Hydroxylamine + H2O + 4 Ferricytochrome c <=> Nitrite + 4 Ferrocytochrome c + 5 H+

[Compounds]
- H2O (C00001, H2O)
- H+ (C00080, H)
- Nitrite (C00088, HNO2)
- Ferricytochrome c (C00125, C42H44FeN8O8S2R4)
- Ferrocytochrome c (C00126, C42H44FeN8O8S2R4)
- Hydroxylamine (C00192, NH3O)

[Substrate-product pairs]
- Ferricytochrome c / Ferrocytochrome c (RC00016)
- Nitrite / Hydroxylamine (RC00383)

[Pathways]
- Nitrogen metabolism (map00910)
- Metabolic pathways (map01100)
- Microbial metabolism in diverse environments (map01120)
- Nitrogen cycle (map01310)

[Modules]
- Nitrification, ammonia => nitrite (M00528)
- Complete nitrification, comammox, ammonia => nitrite => nitrate (M00804)

[Enzymes]
- and (EC 1.7.2.6)

[Orthologs]
- hydroxylamine dehydrogenase (hao, K10535)

[Cross-references]
- RHEA: 45035
